Pathway figure: Graphic scheme of the role of albiflorin in alleviating depression
Paper: Albiflorin on Neuropsychiatric and Neurodegenerative Disorders: A Systematic Review. Shasha Sun, et al. CNS Neurosci Ther. 2025 Jul;31(7). PMC12290309, F2

Caption: Graphic scheme of the role of albiflorin in alleviating depression. In a depressed rat model, albiflorin crosses the BBB, inhibits microglial activation, and reduces the expression of relevant inflammatory cytokines. Additionally, it promotes the release of BDNF through the PI3K/AKT, MEK/ERK, and cAMP/PKA signaling pathways, thereby aiding the recovery of damaged neurons. 5‐HTT, serotonin transporter; CREB, CAMP‐response element binding protein; MEK/ERK, mitogen‐activated extracellular signal‐regulated kinase/extracellular signal‐regulated kinase; TrkB, tropomyosin receptor kinase B
